Reaction: H2O + Esfenvalerate <-> Cyanide + cis-Dichlorochrysanthemic acid + 3-Phenoxybenzaldehyde (SABIO-RK)